Caption: Reagents and conditions: (a) S8, NCCH2CO2Me, Et3N, EtOH, rt, 16 h, 49–80%; (b) CS2, NaOH, DMSO, H2O, rt, 1 h then Me2SO4, rt, 3 h, 72–93%; (c) R1NH2, Et3N, CH3CN, 90 °C, 16 h; KOH, EtOH, H2O, 70 °C, 4 h, 17–72%, two steps; (d) R1NCS, PhMe, 115 °C, 72 h; KOH, EtOH, H2O, 70 °C, 4 h, 16–80%, two steps; (e) XCH2C(O)R2, Cs2CO3, CH3CN, rt, 3 h, 9–88%; (f) TFA, CH2Cl2, 0–25 °C, 3 h, 27%. X = Cl, Br.
Paper: Development of thieno- and benzopyrimidinone inhibitors of the Hedgehog signaling pathway reveals PDE4-dependent and PDE4-independent mechanisms of action. Jonathan E. Hempel, et al. Bioorg Med Chem Lett. ;26(8):1947-1953. PMC5147493, SF1
Pathway figure: Development of thieno- and benzopyrimidinone inhibitors of the Hedgehog signaling pathway reveals PDE4-dependent and PDE4-independent mechanisms of action
